An illustration of the intricate relationship between polyamines and plant’s reaction to salinity stress
Putrescine mitigates NaCl-induced stress by modulating gene expression, antioxidants, and ethylene level in tomato. Yalaga Rama Rao, et al. Plant Signal Behav. 2025 Jun 16;20(1). PMC12184179, F7

An illustration of the intricate relationship between polyamines and plant’s reaction to salinity stress. Exogenous Put application activate calcium sensor that results in downstream signaling activation and endogenous polyamines synthesis pathway activation. Further decreased the ethylene production and helps in stress tolerance. PUT, putrescine; ODC, ornithine decarboxylase; SPMS, spermine synthase; SPDS, spermidine synthase; SAMS, S-adenosylmethionine synthase; ACO, 1-aminocyclopropane-1-carboxylate oxidase; GABA, γ -aminobutyric acid; met, methionine; SAM, S-adenosylmethionine; SAMDC, S-adenosylmethionine decarboxylase; dcSAM, decarboxylated S-adenosylmethionine; ACC, 1-aminocyclopropane-1-carboxylic-acid; ACC synthase, 1-aminocyclopropane-1-carboxylic-acid synthase

Possible Homo sapiens genes, matched automatically to the figure's text: AMD1, ACACA, BMS1, ACACB, ODC1, SLC25A21, MYB, XK, NLRP1
